Caption: The scheme shows metabolic pathways for ceramide synthesis composed of the sphingomyelinase pathway, the de novo pathway, the exogenous ceramide-recycling pathway, and the salvage pathway. Dotted lines indicate the pathway of ceramide synthesis resulting from recycling/salvaging sphingosine.
Paper: The sphingolipid salvage pathway in ceramide metabolism and signaling. Kazuyuki Kitatani, et al. Cell Signal. ;20(6):1010-1018. PMC2422835, F1
Pathway figure: The sphingolipid salvage pathway in ceramide metabolism and signaling
